Regulation of Hippo signalling in Drosophila melanogaster
The MST/Hippo Pathway and Cell Death: A Non-Canonical Affair. Emma Fallahi, et al. Genes (Basel). 2016 Jun;7(6):28. PMC4929427, Figure 1

The regulation of Hippo signalling in Drosophila melanogaster. The scheme summarises the canonical Hippo pathway and some of the non-canonical functions described to date. The proliferative signals are represented in orange and the pro-apoptotic signals are represented in blue. The black box illustrates the newly described transcription factors binding to Yki.

Candidate Drosophila melanogaster genes, from OCR of the figure and alias matching: kibra, crb, cr-b, Mer, hpo, jub, sav, Zyx, wts, Diap1, mats, melt, yki, hth, Mad, tsh, mop, sd, HIP, Wbp2
